# 3-Phosphonopyruvate
KEGG compound C02798

## Properties
* Formula: C3H5O6P
* Exact mass: 167.9824
* Mol weight: 168.04

## Reactions
* Phosphoenolpyruvate <=> 3-Phosphonopyruvate (R00661, EC 5.4.2.9)
* 3-Phosphonopyruvate + L-Glutamate <=> 2-Amino-3-phosphonopropanoate + 2-Oxoglutarate (R04051, EC 2.6.1.-)
* 3-Phosphonopyruvate <=> Phosphonoacetaldehyde + CO2 (R04053, EC 4.1.1.82)
* 3-Phosphonopyruvate + H2O <=> Pyruvate + Orthophosphate (R08200, EC 3.11.1.3)
* Acetyl-CoA + H2O + 3-Phosphonopyruvate <=> (R)-2-(Phosphonomethyl)malate + CoA (R11708, EC 2.3.3.19)

## Pathways
* Phosphonate and phosphinate metabolism (map00440)
* Biosynthesis of various antibiotics (map00998)
* Metabolic pathways (map01100)
* Biosynthesis of secondary metabolites (map01110)
* Microbial metabolism in diverse environments (map01120)

## Modules
* Fosfomycin biosynthesis, phosphoenolpyruvate => fosfomycin (M00903)

## Cross-references
* PubChem: 5748
* ChEBI: 30935
* KNApSAcK: C00000801
* PDB-CCD: PPR[PDBj]
* J-GLOBAL: J366.747B
